Sodium Nitrite
Penaeus vannamei, Comparative Toxicogenomics Database, MeSH D012977

Sodium Nitrite results in increased expression of mRNA:
- CASP3, CAT, CTSB, GPX1, HSC70, SOD2 (PMID 23474501)

Effects on cell and tissue processes:
- Sodium Nitrite results in increased positive regulation of apoptotic process, in Hemolymph, Hemocytes (PMID 23474501)
